# 2-Hydroxyestradiol
KEGG compound C05301
Also called: 2-Hydroxyestradiol-17beta; 2-OH-Estradiol

[Properties]
* Formula: C18H24O3
* Exact mass: 288.1725
* Mol weight: 288.38

[Reactions]
* Estradiol-17beta + H+ + Oxygen + NADH <=> 2-Hydroxyestradiol + NAD+ + H2O (R03088, EC 1.14.14.1)
* Estradiol-17beta + H+ + Oxygen + NADPH <=> 2-Hydroxyestradiol + NADP+ + H2O (R03090, EC 1.14.14.1)
* 2-Hydroxyestradiol + S-Adenosyl-L-methionine <=> 2-Methoxy-17beta-estradiol + S-Adenosyl-L-homocysteine (R04764, EC 2.1.1.6)

[Pathways]
* Steroid hormone biosynthesis (map00140)
* Ovarian steroidogenesis (map04913)
* Chemical carcinogenesis - reactive oxygen species (map05208)

[Classification]
* Compounds with biological roles > Steroids > 18-Carbon atoms > Estrane derivatives
* Lipids > ST  Sterol lipids > ST02 Steroids > ST0201 C18 steroids (estrogens) and derivatives

[Cross-references]
* CAS: 362-05-0
* PubChem: 7685
* ChEBI: 28744
* LIPIDMAPS: LMST02010027
* PDB-CCD: ECS[PDBj]
* J-GLOBAL: J108.138A
